Pathway: gluconeogenesis
Organism: Burkholderia pseudomallei (strain 1710b)

Class: Carbohydrate biosynthesis

Member: Fructose-1,6-bisphosphatase class 1, gene fbp (BURPS1710b_3031), UniProt Q3JPU4, EC 3.1.3.11
  beta-D-fructose 1,6-bisphosphate + H2O = beta-D-fructose 6-phosphate + phosphate [RHEA:11064]
  Cofactors: Mg(2+)
  Location: Cytoplasm
  Evidence for the pathway: by sequence model
Member: Glucose-6-phosphate isomerase, gene pgi (BURPS1710b_2466), UniProt Q3JRE2, EC 5.3.1.9
  alpha-D-glucose 6-phosphate = beta-D-fructose 6-phosphate [RHEA:11816]
  Location: Cytoplasm
  Function: Catalyzes the reversible isomerization of glucose-6-phosphate to fructose-6-phosphate.
  Evidence for the pathway: by sequence model
